Ileal sodium/bile acid cotransporter (SLC10A2, UniProt Q12908)

Organism: Homo sapiens

Function
Plays a critical role in the sodium-dependent reabsorption of bile acids from the lumen of the small intestine. Plays a key role in cholesterol metabolism

Transport
Bile Acid : Intestine, Epithelial Cell, Cytosol => Blood Vessel, Extracellular Space (Active); transporter in Intestine, Epithelial Cell